Caption: Simplified representation of the complex androgen synthesis and targeting pathway. LH, luteinizing hormone; FSH, follicle-stimulating hormone; ACTH, adenocorticotropic hormone.
Paper: Adjuvant androgen deprivation therapy for prostate cancer treated with radiation therapy. Zaid A. Siddiqui, et al. Transl Androl Urol. 2018 Jun;7(3):378-389. PMC6043751, F1
Pathway figure: Simplified representation of the complex androgen synthesis and targeting pathway
